Caption: TRPC5-Rac1 pathway activation and podocyte injury.
Paper: Safety and Efficacy of GFB-887, a TRPC5 Channel Inhibitor, in Patients With Focal Segmental Glomerulosclerosis, Treatment-Resistant Minimal Change Disease, or Diabetic Nephropathy: TRACTION-2 Trial Design. Liron Walsh, et al. Kidney Int Rep. 2021 Oct;6(10):2575-2584. PMC8484122, F1
Pathway figure: Safety and Efficacy of GFB-887, a TRPC5 Channel Inhibitor, in Patients With Focal Segmental Glomerulosclerosis, Treatment-Resistant Minimal Change Disease, or Diabetic Nephropathy: TRACTION-2 Trial Design
